compound 66 [PMID: 19788238]
Type: synthetic organic

Targets:
EPH receptor A1 [EPHA1] (inhibitor, inhibition; pIC50 8.5; human; PMID 19788238)
EPH receptor A2 [EPHA2] (inhibitor, inhibition; pIC50 8.6; human; PMID 19788238)
EPH receptor A3 [EPHA3] (inhibitor, inhibition; pIC50 7.4; human; PMID 19788238)
EPH receptor A4 [EPHA4] (inhibitor, inhibition; pIC50 8.5; human; PMID 19788238)
EPH receptor A5 [EPHA5] (inhibitor, inhibition; pIC50 8.5; human; PMID 19788238)
EPH receptor A7 [EPHA7] (inhibitor, inhibition; pIC50 5.9; human; PMID 19788238)
EPH receptor A8 [EPHA8] (inhibitor, inhibition; pIC50 8.4; human; PMID 19788238)
EPH receptor B1 [EPHB1] (inhibitor, inhibition; pIC50 9.0; human; PMID 19788238)
EPH receptor B2 [EPHB2] (inhibitor, inhibition; pIC50 8.9; human; PMID 19788238)
EPH receptor B3 [EPHB3] (inhibitor, inhibition; pIC50 7.8; human; PMID 19788238)
EPH receptor B4 [EPHB4] (inhibitor, inhibition; pIC50 8.8; human; PMID 19788238)